Pathway figure: Insights on the Functional Role of Beta-Glucans in Fungal Immunity Using Receptor-Deficient Mouse Models
Paper: Insights on the Functional Role of Beta-Glucans in Fungal Immunity Using Receptor-Deficient Mouse Models. Mark Joseph Maranan Desamero, et al. Int J Mol Sci. 2021 May;22(9):4778. PMC8125483, F1
Possible Homo sapiens genes, matched automatically to the figure's text: RAF1, RELB, SYK, CARD9, MALT1, CD82, IL16, NLRP3, IL18, TLR2, MS4A4A, IFNG

Caption: Dectin-1 Signaling Pathway. (A) Upon beta-glucan binding, dectin-1 recruits Syk to the hemi-ITAM followed by the activation of the CARD9-BCL10-MALT1 (CBM) complex. As a result, the NF-kB pathway is activated, and genes coding proinflammatory cytokines (TNF-α, IL-6, IL-1β), are released to promote the maturation of dendritic cells, and differentiation of Th1/Th17 cells. ROS production is also induced in a Syk-dependent manner, resulting in inflammasome and activation of caspase-1. All these downstream events of dectin-1 finally contribute to the eradication of fungi. (B) Raf-1 is activated in a Syk-independent manner and induces deactivation of RelB and activation of NF-kB pathway. (C) Dectin-1 collaborates with calcium-mediated pathways to activate ERK-MAPK, cAMP response element binding protein (CREB), and induce cytokines including TNF-α, and IL-10. (D) Dectin-1 collaborates with tetraspanin-like molecules, binds beta-glucan, and transduces signals. (E) CD82 colocalize with dectin-1 during beta-glucan binding, and induces inflammatory cytokines and ROS to boost anti-fungal immunity. MS4A4A also binds to dectin-1 when dectin-1 binds beta-glucan or glycoprotein on cancer cells, and enhances IL-6 cytokine production from macrophages, IFN-γ production, and contributes to anti-cancer immunity.
